Compound: 5-FU
KEGG compound C07649
Also called: Fluorouracil; 5-Fluorouracil

Properties
- Formula: C4H3FN2O2
- Exact mass: 130.0179
- Mol weight: 130.08

Reactions
- 5'-Deoxy-5-fluorouridine + Orthophosphate <=> 5-FU + 5-Deoxyribose-1-phosphate (R08222, EC 2.4.2.4)
- Tegafur + [Reduced NADPH---hemoprotein reductase] + Oxygen <=> 5-FU + Succinic aldehyde + [Oxidized NADPH---hemoprotein reductase] + H2O (R08225, EC 1.14.14.-)
- 5-FU + NADPH + H+ <=> 5,6-Dihydro-5-fluorouracil + NADP+ (R08226, EC 1.3.1.2)
- 5-FU + alpha-D-Ribose 1-phosphate <=> 5-Fluorouridine + Orthophosphate (R08229, EC 2.4.2.3)
- 5-FU + 2-Deoxy-D-ribose 1-phosphate <=> 5-Fluorodeoxyuridine + Orthophosphate (R08230, EC 2.4.2.4)
- 5-FU + 5-Phospho-alpha-D-ribose 1-diphosphate <=> 5-Fluorouridine monophosphate + Diphosphate (R08231, EC 2.4.2.10)
- Carmofur <=> 5-FU (R11890)

Pathways
- Drug metabolism - other enzymes (map00983)
- Bile secretion (map04976)

Classification
- Prodrugs [br08324.html]

Comment
- Same as: D00584

Cross-references
- CAS: 51-21-8
- PubChem: 9851
- ChEBI: 46345
- PDB-CCD: URF[PDBj]
- J-GLOBAL: J4.489J
